L-ascorbate biosynthesis II (plants, L-gulose pathway)

Organisms with evidence: Arabidopsis thaliana col, Oryza sativa, Solanum tuberosum
Source: MetaCyc

Reaction steps:
1. GDP-α-D-mannose => GDP-β-L-gulose (EC 5.1.3.18; RXN-7771)
   enzyme: GDP-D-mannose:GDP-L-gulose epimerase [Oryza sativa], encoded by GME-1 (Os10g0417600); located in cytosol
   enzyme: GDP-D-mannose:GDP-L-gulose epimerase [Arabidopsis thaliana], encoded by GME (At5g28840)
2. GDP-β-L-gulose + phosphate => H+ + β-L-gulose 1-phosphate + GDP (EC 2.7.7.-; RXN4FS-8)
   no enzyme is linked to this step in the database
3. β-L-gulose 1-phosphate + H2O => L-gulopyranose + phosphate (EC 3.1.3.-; RXN4FS-9)
   no enzyme is linked to this step in the database
4. L-gulopyranose + NAD+ => L-gulono-1,4-lactone + NADH + H+ (EC 1.1.1.-; RXN4FS-10)
   enzyme: L-gulose 1-dehydrogenase, gene not recorded
5. L-gulono-1,4-lactone + 2 oxidized c-type cytochrome => L-ascorbate + 2 reduced c-type cytochrome + 3 H+ (EC 1.3.2.M1; RXN-14395)
   enzyme: L-gulono-1,4-lactone dehydrogenase [Mycobacterium tuberculosis], encoded by Rv1771; cofactors: FAD

Genes (3): GME-1, GME, Rv1771

Identifier: PWY4FS-11
Synonyms: vitamin C biosynthesis; L-ascorbic acid biosynthesis II
Pathway class: Ascorbate Biosynthesis
Expected taxonomic range: Viridiplantae
References: PMID 12047629, 18824398, 9620799, 12954627

Summary:
Ascorbate (vitamin C) is an important antioxidant and an enzyme cofactor. Higher plants and higher animals (but not humans) can synthesize ascorbate. Plants provide the major dietary vitamin C source for humans. The plant ascorbate biosynthesis pathways have only been recently proposed. They differ from what was found in mammals.

About the different routes of ascorbate biosynthesis in plants:

The existence of alternative ascorbate biosynthesis routes in plants and the contribution of each route to ascorbate biosynthesis in vivo have been under debate. Wheeler et al originally proposed a so called linear L-galactose pathway (see L-ascorbate biosynthesis I (L-galactose pathway)) that requires the enzymes PMI (phosphomannose isomerase), PMM (phosphomannomutase) and VTC1 (GDP-D-mannose pyrophosphorylase) among the others [PMID 9620799]. The failure to detect PMI activity in many plants in the past has prompted the search for alternative routes and the subsequent proposal of the L-gulose pathway (see L-ascorbate biosynthesis II (L-gulose pathway)) [PMID 12954627]. However, the recent detection of PMI activity in Arabidopsis, the lower ascorbate contents observed in a PMI silenced line of tobacco, the higher ascorbate contents obtained in a PMI over-expressing line, and the lower ascorbate levels in the Arabidopsis VTC1 mutants all argue in favor of the linear L-galactose pathway (reviewed in [PMID 18824398]).

About This Pathway

GDP-D-mannose 3",5"-epimerase converts GDP-D-mannose not only to GDP-L-galactose, an intermediate in the L-galactose pathway, but also to GDP-L-gulose. This finding prompted the proposal of the L-gulose pathway. Further more, feeding Arabidopsis cells with L-gulose or L-gulose-1,4-lactone increased ascorbate level. It again supports the existence of the L-gulose route [PMID 12954627]. The L-galactose dehydrogenase purified from pea was shown active with L-gulose, although the enzyme's substrate specificity with L-gulose (Km= 3.7 mM) was very low comparing with its preferred substrate L-galactose (Km= 0.43 mM) [PMID 12047629]. It remains to be determined whether it is has a biological role in the L-gulose pathway. L-gulose-1,4-lactone dehydrogenase activity was detected in potato tubers, in both the mitochondrial and cytosolic cell fractions [PMID 12954627].
